# rno-miR-144-3p

Organism: Rattus norvegicus
Source: miRTarBase
Content: experimentally tested microRNA to target interactions; genes are those of the organism named

Repressed targets with strong evidence (3):
- Celf2 (CUGBP, Elav-like family member 2): Reporter assay;Western blot;qRT-PCR; PMID 20708014
- Pten (phosphatase and tensin homolog): Microarray, qRT-PCR, Western blot, luciferasereporterassay; PMID 31973741, 23812090
- Tlr2 (toll-like receptor 2): qRT-PCR, Luciferase reporter assay, Western blot (site gcUUUAUCUUUGAAUACUGUu); PMID 25534427
